Pentose and glucuronate interconversion in Shigella flexneri

Class: Carbohydrate metabolism

Member: Altronate oxidoreductase, gene uxaB (SF1572), UniProt Q83RE1, EC 1.1.1.58
  D-altronate + NAD(+) = keto-D-tagaturonate + NADH + H(+) [RHEA:17813]
Member: Uronate isomerase, gene uxaC (SF3132), UniProt P0A8G5, EC 5.3.1.12
  D-glucuronate = D-fructuronate [RHEA:13049]
  aldehydo-D-galacturonate = keto-D-tagaturonate [RHEA:27702]
Member: Mannonate dehydratase, gene uxuA (SF4198), UniProt P0A4S0, EC 4.2.1.8
  D-mannonate = 2-dehydro-3-deoxy-D-gluconate + H2O [RHEA:20097]
  Cofactors: Fe(2+), Mn(2+)
